# (3S)-(+)-asterisca-2(9),6-diene synthase
EC 4.2.3.161
Class: Lyases > Carbon-oxygen lyases > Acting on phosphates
Systematic name: (2E,6E)-farnesyl-diphosphate diphosphate-lyase [cyclizing, (3S)-(+)-asterisca-2(9),6-diene-forming]
Also called: TPS2 (gene name)

Reaction:
* (2E,6E)-farnesyl diphosphate = (3S)-(+)-asterisca-2(9),6-diene + diphosphate

Reactions in KEGG:
* trans,trans-Farnesyl diphosphate <=> (3S)-(+)-Asterisca-2(9),6-diene + Diphosphate (R11826)

Substrates:
* (2E,6E)-farnesyl diphosphate

Products:
* (3S)-(+)-asterisca-2(9),6-diene; diphosphate

Comment:
* The sequiterpene (3S)-(+)-asterisca-2(9),6-diene has been shown to be synthezised in the slime-mould Dictyostelium discoideum. The enzyme is specific for (2E,6E)-farnesyl diphosphate.

Orthologs:
* (3S)-(+)-asterisca-2(9),6-diene synthase (TPS2, K23022)

History:
* EC 4.2.3.161 created 2017

References:
* Chen X et al. Terpene synthase genes in eukaryotes beyond plants and fungi: Occurrence in social amoebae. Proc Natl Acad Sci U S A 113:12132-12137 (2016) PMID:27790999
* Rabe P et al. Terpene Cyclases from Social Amoebae. Angew Chem Int Ed Engl 55:15420-15423 (2016) PMID:27862766
